MNXR119824: 1-acylglycerol-3-phosphate O-acyltransferase

Reaction: a stearoyl-[acp] (MNXM6439) + 1-octadecanoyl-sn-glycero-3-phosphate (MNXM734212) = 1,2-dioctadecanoyl-sn-glycero-3-phosphate (MNXM737490) + a soluble [acyl-carrier protein] (MNXM740695)
Mass and charge balanced.
Compounds:
- a stearoyl-[acp] (MNXM6439; metacycM:Stearoyl-ACPs), C32H59N3O9PS*2, charge -1, SMILES [*]N[C@@H](COP(=O)([O-])OCC(C)(C)[C@@H](O)C(=O)NCCC(=O)NCCSC(=O)CCCCCCCCCCCCCCCCC)C([*])=O
- 1-octadecanoyl-sn-glycero-3-phosphate (MNXM734212; chebi:74565), C21H41O7P, charge -2, SMILES CCCCCCCCCCCCCCCCCC(=O)OC[C@@H](O)COP(=O)([O-])[O-]
- 1,2-dioctadecanoyl-sn-glycero-3-phosphate (MNXM737490; chebi:82921), C39H75O8P, charge -2, SMILES CCCCCCCCCCCCCCCCCC(=O)OC[C@H](COP(=O)([O-])[O-])OC(=O)CCCCCCCCCCCCCCCCC
- a soluble [acyl-carrier protein] (MNXM740695; metacycM:ACP), C14H25N3O8PS*2, charge -1, SMILES [*]N[C@@H](COP(=O)([O-])OCC(C)(C)[C@@H](O)C(=O)NCCC(=O)NCCS)C([*])=O
EC numbers: 2.3.1.51 (1-acylglycerol-3-phosphate O-acyltransferase)

The same reaction in each source database:
- MetaCyc RXN-16076: a stearoyl-[acp] + 1-stearoyl-sn-glycerol 3-phosphate => 1-stearoyl-2-stearoyl-sn-glycerol 3-phosphate + a soluble [acyl-carrier protein]
